A lipid-related gene of Caenorhabditis elegans (LIPID MAPS Proteome Database).

EC Number: 1.1.1.-;
Similarity: Belongs to the short-chain dehydrogenases/reductases (SDR) family. 17-beta-HSD 3 subfamily
Similarity: Belongs to the short-chain dehydrogenases/reductases (SDR) family. 17-beta-HSD 3 subfamily. {ECO:0000305}.
KEGG pathways: Butanoate metabolism; Fructose and mannose metabolism; Linoleic acid metabolism; Metabolic pathways
Reactome pathways: Androgen biosynthesis; Fatty acid, triacylglycerol, and ketone body metabolism; Fatty Acyl-CoA Biosynthesis; Metabolism; Metabolism of lipids and lipoproteins; Metabolism of steroid hormones and vitamin D; Synthesis of very long-chain fatty acyl-CoAs; Triglyceride Biosynthesis
GO function: oxidoreductase activity (IEA)
GO process: steroid biosynthetic process (IEA)
Domains: Glucose/ribitol dehydrogenase; NAD(P)-binding domain; Short-chain dehydrogenase/reductase SDR; Short-chain dehydrogenase/reductase, conserved site

Together, these records describe stdh-1, Protein STDH-1 (Caenorhabditis elegans).